MetaCyc pathway class: Sulfolactate Degradation

ModelSEED biochemistry holds 9 reactions in this class.

Broader classes: Sulfur Compound Metabolism; Inorganic Nutrient Metabolism; Degradation/Utilization/Assimilation

Pathways whose reactions all fall in this class (5):
- sulfoacetaldehyde degradation I (2 reactions)
- sulfolactate degradation I (3 reactions)
- sulfolactate degradation II (4 reactions)
- sulfolactate degradation III (3 reactions)
- superpathway of sulfolactate degradation (6 reactions)